Divinyl ether biosynthesis II (13-LOX)

Organism: Oryza sativa
Source: Plant Reactome R-OSA-1119566; GO: ether biosynthetic process (GO:1901503)

Part of: Secondary metabolism

divinyl ether biosynthesis II (13-LOX)
Developed by Gramene.org

Steps in order:

(1) Lipoxygenase
Linoleate is converted into 13-HPOD by enzymatic activity of Linoleate 13S-lipoxygenase.
Reaction: LINA + O2 -> 13-HPOD
Takes place in: cytosol
Enzyme or catalyst: Linoleate 13S-lipoxygenase., linoleate 13S-lipoxygenase activity (EC 1.13.11.12)
Where:
  LINA = linoleic acid
  13-HPOD = 13(S)-HPODE
  Linoleate 13S-lipoxygenase. = any of lipoxygenase protein (LOC_OS03G08220.1) (Os03g0179900), lipoxygenase protein (LOC_OS04G37430.1) (Os04g0447100), lipoxygenase (LOC_OS02G10120.1) (Os02g0194700), lipoxygenase (LOC_OS08G39850.1) (CM-LOX2), lipoxygenase 2.2 (LOC_OS12G37320.1), lipoxygenase (LOC_OS08G39840.1) (CM-LOX1), lipozygenase protein (LOC_OS12G37350.1), lipoxygenase 2.1 (LOC_OS12G37260.1) (Os12g0559200)
Next: step 2
Leads on, in another pathway, to: 13-HPOD->12-oxo-cis-9-dodecenoate+hexanal (in 13-LOX and 13-HPL pathway)

(2) 13-HPOD->etheroleate+H2O
Reaction: 13-HPOD -> etheroleate + H2O
Takes place in: cytosol

Participating genes (8): CM-LOX1, CM-LOX2, LOC_Os12g37320, LOC_Os12g37350, Os02g0194700, Os03g0179900, Os04g0447100, Os12g0559200